Organism: Homo sapiens
Source: UniProt keyword, keyword

Members (224):
A3GALT2, ABL1, ABL2, ABO, ACACA, ACACB, ACVR1, ACVR1B, ACVR1C, ACVR2A, ACVR2B, ACVRL1, ADCY1, ADCY10, ADCY2, ADCY3, ADCY6, ADCY7, ADCY8, ADCY9, AGMAT, AGO2, AKT2, AMHR2, ARG1, ARG2, ARMT1, ATR, B3GALT1, B3GALT2, B3GALT6, B3GAT1, B3GAT2, B3GAT3, B3GNT2, B4GALT1, B4GALT2, B4GALT3, B4GALT4, B4GALT5, B4GALT6, B4GALT7, B4GAT1, BMPR1A, BMPR1B, BMPR2, C1GALT1, CAD, CARNS1, CDIPT
CEPT1, CHPT1, CLP1, CNDP2, CSK, DBR1, DCD, DCP2, DHX9, DICER1, DIS3, DPM1, DROSHA, DSE, DYRK2, ENDOG, ENDOU, EXD2, EXT1, EXT2, EXTL2, EXTL3, FAHD1, FAM20B, FAM20C, FAN1, FHIT, FICD, FYN, GALNT1, GALNT10, GALNT11, GALNT12, GALNT13, GALNT14, GALNT15, GALNT16, GALNT17, GALNT18, GALNT2, GALNT3, GALNT4, GALNT5, GALNT6, GALNT7, GALNT8, GALNT9, GALNTL5, GALNTL6, GART
GBGT1, GLUL, GYG1, GYG2, HDDC2, HDDC3, IDH1, IDH2, IDH3A, IDH3G, ILKAP, ISG20, LAP3, LARGE1, LARGE2, LFNG, LRRK1, MFNG, MGAT1, MGAT2, MGAT5B, MIPEP, MPPE1, MPPED2, MRE11, MTPAP, NAPRT, NEK11, NPEPL1, NUDT10, NUDT11, NUDT13, NUDT15, NUDT16, NUDT17, NUDT18, NUDT19, NUDT3, NUDT4, NUDT7, NUDT8, NUDT9, PANK4, PAPOLA, PAPOLB, PAPOLG, PC, PCCA, PCK1, PCK2
PDE3A, PDE4A, PDE4C, PDE4D, PDE6B, PDP1, PDP2, PDXK, PEPD, PHLPP1, PHLPP2, PIK3C3, PKLR, PLOD3, POFUT1, POLI, POLL, POMGNT1, PPEF1, PPEF2, PPM1A, PPM1B, PPM1D, PPM1E, PPM1F, PPM1G, PPM1K, PPM1L, PPM1M, PPM1N, PPP1CA, PPP1CB, PPP1CC, PPP2CA, PPP2CB, PPP4C, PPP5C, PPP6C, PPTC7, PRIM1, PRIMPOL, PRORP, PRUNE1, PRUNE2, REXO2, RFNG, RIMKLA, RIMKLB, RPE, RPEL1
RTCB, SELENOI, SLC30A10, SMG1, SMG6, SOD2, STK11, STT3A, STT3B, TENT2, TENT4A, TENT4B, TESK1, TESK2, TGFBR1, TGFBR2, TKFC, TUT1, TUT4, TUT7, XPNPEP1, XPNPEP3, XXYLT1, XYLT2

Category: Manganese